MNXR204817: reaction in the MetaNetX namespace

Reaction: 7,8-dihydrofolate (MNXM281) + ATP (MNXM3) + 4 L-glutamate (MNXM741173) = ADP (MNXM40333) + pentaglutamyl folate (MNXM73177) + phosphate (MNXM9) + 3 H2O (WATER)
Not balanced or not checked.
Compounds:
- 7,8-dihydrofolate (MNXM281; chebi:57451), C19H19N7O6, charge -2, SMILES NC1=NC2=C(N=C(CNC3=CC=C(C(=O)N[C@@H](CCC(=O)[O-])C(=O)[O-])C=C3)CN2)C(=O)N1
- ATP (MNXM3; chebi:30616), C10H12N5O13P3, charge -4, SMILES NC1=NC=NC2=C1N=CN2[C@@H]1O[C@H](COP(=O)([O-])OP(=O)([O-])OP(=O)([O-])[O-])[C@@H](O)[C@H]1O
- L-glutamate (MNXM741173; chebi:29985), C5H8NO4, charge -1, SMILES [NH3+][C@@H](CCC(=O)[O-])C(=O)[O-]
- ADP (MNXM40333; chebi:456216), C10H12N5O10P2, charge -3, SMILES NC1=NC=NC2=C1N=CN2[C@@H]1O[C@H](COP(=O)([O-])OP(=O)([O-])[O-])[C@@H](O)[C@H]1O
- pentaglutamyl folate (MNXM73177; chebi:140748), C39H47N11O18, charge 0, SMILES NC1=NC(=O)C2=NC(CNC3=CC=C(C(=O)N[C@@H](CCC(=O)N[C@@H](CCC(=O)N[C@@H](CCC(=O)N[C@@H](CCC(=O)N[C@@H](CCC(=O)O)C(=O)O)C(=O)O)C(=O)O)C(=O)O)C(=O)O)C=C3)=CN=C2N1
- phosphate (MNXM9; chebi:43474), HO4P, charge -2, SMILES [H]OP(=O)([O-])[O-]
- H2O (WATER; mnx:WATER), H2O, charge 0, SMILES [H]O[H]

The same reaction in each source database:
- VMH FPGS4: ATP + 4 L-glutamate + 7,8-Dihydrofolate => 3 Water + h + ADP + hydrogenphosphate + pentaglutamyl folate (DHF)
- VMH FPGS4m: 4 L-glutamate + ATP + 7,8-Dihydrofolate => 3 Water + h + ADP + hydrogenphosphate + pentaglutamyl folate (DHF)
